# YxeR regulon

Organism: Pediococcus pentosaceus ATCC 25745
Source: RegPrecise 3
Regulator type: Transcription factor
Regulation mode: repressor
Size: 3 genes in 1 operons
Method: comparative genomics reconstruction; positions are relative to the first gene's start codon

Regulated operons:
Operon yxeR-yxeA-yxeB
  Sites: ATTTTGACACGGTGTCACTTT at -76 (score 4.6); TTGTTGACACGGTGTCATTTT at -41 (score 5.2)
  yxeR (PEPE_0017): Predicted antibiotic resistance transcriptional reguator, TetR family
  yxeA (PEPE_0018): Predicted antimicrobial peptide transporter, permease protein
  yxeB (PEPE_0019): Predicted antimicrobial peptide transporter, ATP-binding protein

Biological process: Antibiotic resistance
Regulator family: TetR
Regulator locus tag: PEPE_0017
Regulog: YxeR - Lactobacillaceae
